Pathway figure: Changes in gene expression related to endocytosis in Manf mutants
Paper: Gene expression analysis of Drosophilaa Manf mutants reveals perturbations in membrane traffic and major metabolic changes. Mari Palgi, et al. BMC Genomics. 2012;13:134-134. PMC3364883, Figure 4
Possible Homo sapiens genes, matched automatically to the figure's text: LDLR, DEPTOR, OTP, EHD4, VPS36, STAM, MANF

Caption: Changes in gene expression related to endocytosis in Manf mutants. An online coloured KEGG pathway showing altered gene expression in red (upregulation), blue (downregulation), or purple (altered gene expression, differences between the two mutants) boxes. The unaltered components of the pathway with Drosophila homologues are coloured in green. White boxes represent the pathway members identified from other organisms with an unknown Drosophila homologue. The complete list of altered genes is summarised in Table 9. Notice the abundant expression changes in genes encoding proteins localised close to the plasma membrane and receptor tyrosine kinase internalisation pathway components. The changes of expression were highest among genes which products localise to multivesicular body and late endosomal compartments. Two branches of recycling pathway show upregulation of gene expression of key components PAR3, PAR6, and Rab11.
